# Transferred to 1.3.3.12
EC 1.1.3.24
Class: Oxidoreductases > Acting on the CH-OH group of donors > With oxygen as acceptor

Comment:
- Transferred entry: L-galactonolactone oxidase. Now EC 1.3.3.12, L-galactonolactone oxidase. The enzyme had been incorrectly classified as acting upon a CH-OH donor rather than a CH-CH donor

History:
- EC 1.1.3.24 created 1984, deleted 2006
